CSNK1E: innate immunity interactions
Curated in InnateDB. Organism: Homo sapiens.

- APP interacts with CSNK1E (physical association). protein array, PMID 21832049
- CSNK1E interacts with ELAVL1 (physical association; CSNK1E rna). anti bait coimmunoprecipitation, epithelial cell, cervical cancer cell line, PMID 19322201
- CSNK1E interacts with PER1 (physical association). anti tag coimmunoprecipitation, kidney cell line, PMID 15917222; affinity chromatography technology, PMID 10848614; affinity chromatography technology, PMID 23455922
- Socs3 physically interacts with CSNK1E (physical interaction). anti tag coimmunoprecipitation, lymphocyte, bone marrow cell line, PMID 15070676